CHRNA9 (Homo sapiens): relations recorded in Comparative Toxicogenomics Database
Pathway Commons computed the links between genes from records about chemicals. Many just mean that two genes share a chemical or a treatment in the cited papers.

CHRNA9 changes the state of IL1B [PMID 29642561].
CHRNA9 has its state changed by ACHE [PMID 18602458, 22240983, 22542756]; ALB [PMID 18602458, 26902639, 31362050]; BCHE [PMID 18602458, 23178380]; BDNF [PMID 18602458, 30200437]; CHD8 [PMID 18602458, 34259569]; CXCL8 [PMID 25435355, 28238931]; HSPA1A [PMID 25435355, 31730894]; MTHFR [PMID 18602458]; PON1 [PMID 18602458, 21329748, 21807078, 22414384, 31981688]; SLURP1 [PMID 18602458, 24365495].
CHRNA9 is affected by 2,3,7,8-tetrachlorodibenzodioxine [PMID 23152189, 32109520]; 4-(N-nitrosomethylamino)-1-(3-pyridyl)butan-1-one [PMID 30259641]; Delta(9)-tetrahydrocannabinol [PMID 29691375]; Lactic Acid [PMID 30851411]; N(alpha)-methyl-L-tryptophan [PMID 31054353]; Nicotine [PMID 29486207, 30259641, 30959089, 31846720]; acetylcholine [PMID 18602458]; aflatoxin B1 [PMID 22100608, 27153756]; benzo[a]pyrene [PMID 25435355, 27901495]; carbamazepine [PMID 25979313]; cisplatin [PMID 27392435]; cyclosporin A [PMID 27989131]; entinostat [PMID 27188386]; ethylbenzene [PMID 18602458]; m-xylene [PMID 18602458]; methylisothiazolinone [PMID 31629900]; methyllycaconitine; o-xylene [PMID 18602458]; p-xylene [PMID 18602458]; paracetamol [PMID 26690555]; trichostatin A [PMID 24935251]; valproic acid [PMID 17963808, 23179753, 24935251, 25979313, 27188386].
CHRNA9 is in a complex with CHRNA10 [PMID 11752216].